MNXR119298: reaction in the MetaNetX namespace

Reaction: sucrose (MNXM1104180) + ATP (MNXM3) = H(+) (MNXM1) + ADP (MNXM40333) + sucrose 6(G)-phosphate (MNXM725920)
Mass and charge balanced.
Compounds:
- sucrose (MNXM1104180; chebi:17992), C12H22O11, charge 0, SMILES OC[C@H]1O[C@@](CO)(O[C@H]2O[C@H](CO)[C@@H](O)[C@H](O)[C@H]2O)[C@@H](O)[C@@H]1O
- ATP (MNXM3; chebi:30616), C10H12N5O13P3, charge -4, SMILES NC1=NC=NC2=C1N=CN2[C@@H]1O[C@H](COP(=O)([O-])OP(=O)([O-])OP(=O)([O-])[O-])[C@@H](O)[C@H]1O
- H(+) (MNXM1; mnx:PROTON), H, charge 1, SMILES [H+]
- ADP (MNXM40333; chebi:456216), C10H12N5O10P2, charge -3, SMILES NC1=NC=NC2=C1N=CN2[C@@H]1O[C@H](COP(=O)([O-])OP(=O)([O-])[O-])[C@@H](O)[C@H]1O
- sucrose 6(G)-phosphate (MNXM725920; chebi:91002), C12H21O14P, charge -2, SMILES O=P([O-])([O-])OC[C@H]1O[C@H](O[C@]2(CO)O[C@H](CO)[C@@H](O)[C@@H]2O)[C@H](O)[C@@H](O)[C@@H]1O
EC numbers: 2.7.1

The same reaction in each source database:
- MetaCyc RXN-15343: sucrose + ATP => sucrose 6G-phosphate + ADP + H+
- ModelSEED rxn41029: ATP + Sucrose = ADP + H+ + alpha-D-glucopyranosyl-(1&harr,2)-beta-D-fructofuranoside 6-phosphate
